Non‐apoptotic regulated cell death mediates reprogramming of the tumour immune microenvironment by macrophages
Non‐apoptotic regulated cell death mediates reprogramming of the tumour immune microenvironment by macrophages. Chengpeng Sun, et al. J Cell Mol Med. 2024 Apr;28(8):e18348. PMC11037416, F2

Mechanism of pyroptosis and necroptosis. Above is the regulation pathway of pyroptosis. The activation of inflammatory corpuscles will activate intracellular caspases. GSDMD protein is cleaved by activated caspases to form GSDMD‐NT with perforation activity, which forms tiny pores on the cell membrane, changes the osmotic pressure inside the cell and promotes the occurrence of apoptosis. At the same time, inflammatory factors activated in cells will also be released to the extracellular space through pores, triggering inflammatory reactions. Below is the regulatory pathway of necroptosis. After TNFR on the cell membrane binds to the ligand, it starts the assembly of intracellular complex and phosphorylates the downstream MLKL. Phosphorylated MLKL has perforation activity, forming pores on the cell membrane and inducing necrotic apoptosis.

Automatic matches of the figure's words to Homo sapiens gene names (unchecked): NEK7, GSDMD, TLR4, RIPK1, TRADD, TRAF2, RIPK2, FADD, MLKL, RIPK3
